PHD finger protein 8
Class: enzyme
Family: Histone demethylases
Genes: human PHF8; mouse Phf8; rat Phf8

Ligands:
1. daminozide (inhibitor, inhibition; pIC50 6.3; human; PMID 22724510)